microRNA: hsa-miR-3649
Species: Homo sapiens
Database: miRTarBase
Content: experimentally tested microRNA to target interactions; genes are those of the organism named

Weak evidence from HITS-CLIP, PMID 19536157 (3):
- SAPCD2 (suppressor APC domain containing 2)
- STARD8 (StAR related lipid transfer domain containing 8)
- CYB561A3 (cytochrome b561 family member A3)

Weak evidence from HITS-CLIP, PMID 23313552 (2):
- ANKFY1 (ankyrin repeat and FYVE domain containing 1)
- MRPL10 (mitochondrial ribosomal protein L10)

Weak evidence from HITS-CLIP, PMID 23824327 (8):
- ZNF716 (zinc finger protein 716)
- SP140L (SP140 like nuclear body protein)
- BRMS1L (BRMS1 like transcriptional repressor)
- GK5 (glycerol kinase 5)
- KCNMB1 (potassium calcium-activated channel subfamily M regulatory beta subunit 1)
- SHROOM3 (shroom family member 3)
- WDR12 (WD repeat domain 12)
- AQR (aquarius intron-binding spliceosomal factor)

Weak evidence from PAR-CLIP, PMID 20371350 (4):
SNTB2, MTMR10, ENTPD4, HNRNPAB

Weak evidence from PAR-CLIP, PMID 22012620 (2):
MAP2K2, RPL28

Weak evidence from PAR-CLIP, PMID 23446348 (2):
TFPI, XKR7

Weak evidence from PAR-CLIP, PMID 23592263 (15):
AGO2 ARL5C ASB6 BAMBI H2AC12 HIC2 MEMO1 MLEC PPP1R11 RPH3AL SAMD4B SLC23A1 TMBIM6 WDR81 ZER1

Weak evidence from PAR-CLIP, PMID 26701625 (5):
CCDC9B FMNL3 HDLBP HMX1 XPC

Weak evidence from PAR-CLIP, PMID 27292025 (2):
MYO18A, PCYOX1
